iAM_Pv461: TCA cycle
Organism: Plasmodium vivax Sal-1
2 reactions and 1 gene.
The model file names no subsystems; reactions are grouped by the subsystem or pathway that their identifiers have in BiGG, VMH, KEGG or MetaCyc, so a group may be only a fragment of its pathway.

1. Citrate hydro-lyase (cis-aconitate-forming)
   Cis-Aconitate + H2O <-> Citrate  (mitochondria)
   Genes: PVX_083005

2. Isocitrate hydro-lyase (cis-aconitate-forming)
   Cis-Aconitate + H2O <-> Isocitrate  (mitochondria)
   Genes: PVX_083005